Ortholog: LysR family transcriptional regulator, nitrogen assimilation regulatory protein
KEGG ortholog K19338
Symbol: nac

## Functional classification
* KEGG Orthology (KO) > Brite Hierarchies > Protein families: genetic information processing > Transcription factors
* Transcription factors > Prokaryotic type > Helix-turn-helix > LysR family

## Genes in model organisms
* Escherichia coli K-12 MG1655: nac

## Cross-references
* COG: COG0583

## References
* Muse WB and Bender RA. The amino-terminal 100 residues of the nitrogen assimilation control protein (NAC) encode all known properties of NAC from Klebsiella aerogenes and Escherichia coli. J Bacteriol 181:934-40 (1999) PMID:9922258
* Pomposiello PJ et al. Two roles for the DNA recognition site of the Klebsiella aerogenes nitrogen assimilation control protein. J Bacteriol 180:578-85 (1998) PMID:9457860
